Reaction: NADP+ + Coenzyme A + Butanal <-> H+ + NADPH + Butanoyl-CoA (SABIO-RK)
Pathways: Butanoate metabolism; Metabolic pathways
KEGG Reaction: R01173
MetaNetX Reaction: MNXR147170
Rhea Reaction: 22974

Clostridium acetobutylicum: butanal dehydrogenase (EC 1.2.1.57).
  - Butanoyl-CoA + H+ + NADPH => NADP+ + Butanal + Coenzyme A; pH 7, 25 °C; Vmax 4.267e-10 mol/s, concentration(Butanoyl-CoA) 0.0002 M, Km(NADPH) 4e-05 M, concentration(NADPH) 0 to 0.00032 M, concentration(unknown compound) 0.003 to 0.012 mg/ml
  - Coenzyme A + NADP+ + Butanal => NADPH + H+ + Butanoyl-CoA; pH 9, 25 °C; concentration(NADP+) 0 to 0.001 M, concentration(Butanoyl-CoA) 0.01 M, Km(NADP+) 0.002 M, Vmax 1.467e-08 mol/s, concentration(unknown compound) 0.0025 to 0.25 mg/ml, concentration(Coenzyme A) 0.0002 M
Clostridium beijerinckii: acetaldehyde dehydrogenase (acetylating) (EC 1.2.1.10).
  - H+ + NADPH + Butanoyl-CoA => NADP+ + Butanal + Coenzyme A; rate law Ping Pong; pH 6.5; Km(Butanoyl-CoA) 7.15e-05 M, Vmax/Km(Butanoyl-CoA) 0.08 l g^-1 s^-1, concentration(unknown compound) 0.021 mg/ml, Vmax 5.75e-06 mol s^-1 g^-1, Km(NADPH) 6.73e-05 M, Vmax/Km(NADPH) 0.085 l g^-1 s^-1
  - NADP+ + Butanal + Coenzyme A => H+ + Butanoyl-CoA + NADPH; pH 9; concentration(Butanal) 0 to 0.011 M, concentration(unknown compound) 0.008 mg/ml, concentration(Coenzyme A) 0.0002 M, concentration(NADP+) 0.004 M, Km(Butanal) 0.005 M, Vmax 0.0001383 mol s^-1 g^-1
  - Butanal + Coenzyme A + NADP+ => H+ + Butanoyl-CoA + NADPH; pH 9; concentration(Coenzyme A) 0 to 0.0002 M, concentration(Butanal) 0.011 M, concentration(NADP+) 0.004 M, Km(Coenzyme A) 0.00014 M, Vmax 0.00045 mol s^-1 g^-1, concentration(unknown compound) 0.008 mg/ml
  - NADP+ + Butanal + Coenzyme A => NADPH + Butanoyl-CoA + H+; pH 9; concentration(Butanal) 0.011 M, concentration(NADP+) 0 to 0.004 M, concentration(unknown compound) 0.008 mg/ml, concentration(Coenzyme A) 0.0002 M, Km(NADP+) 0.0021 M, Vmax 0.0001567 mol s^-1 g^-1